A KEGG ortholog group

[Functional classification]
KEGG Orthology (KO) > Brite Hierarchies > Protein families: metabolism > Peptidases and inhibitors
Peptidases and inhibitors > Metallo peptidases > Family M17: leucyl aminopeptidase family

The ortholog described above: probable aminopeptidase NPEPL1
KEGG ortholog K09611
Symbol: NPEPL1
EC: 3.4.11.-

[Genes in model organisms]
Homo sapiens (human): NPEPL1
Mus musculus (house mouse): Npepl1
Drosophila melanogaster (fruit fly): grsm
Caenorhabditis elegans (nematode): lap-1
Rattus norvegicus (rat): Npepl1
Danio rerio (zebrafish): npepl1

[References]
Ouchida M et al. Novel direct targets of miR-19a identified in breast cancer cells by a quantitative proteomic approach. PLoS One 7:e44095 (2012) doi:10.1371/journal.pone.0044095
Joshua GW. Functional analysis of leucine aminopeptidase in Caenorhabditis elegans. Mol Biochem Parasitol 113:223-32 (2001) doi:10.1016/S0166-6851(01)00221-3
